CCDC78 (Homo sapiens): relations recorded in Comparative Toxicogenomics Database

CCDC78 is affected by Resveratrol [PMID 23557933]; acrylamide [PMID 32763439]; aflatoxin B1 [PMID 28458013]; all-trans-retinoic acid [PMID 23830798]; benzo[a]pyrene [PMID 27901495]; bisphenol A [PMID 27685785]; prothioconazole [PMID 35048155]; sunitinib [PMID 31533062]; tris(2-butoxyethyl) phosphate [PMID 29024780]; valproic acid [PMID 29154799].